L-hisitidine and histamine metabolism (Dmel)
Organism: Drosophila melanogaster
Type: Gene Ontology causal activity model
A cell specific model exists (68b0f0d000004975) that shows histamine metabolism in ommatidia (vision)
Gene products: Hdc, e, t

Activities:
1. histidine decarboxylase activity, enabled by Hdc [PMID 8096176]
   L-histidine zwitterion => histaminium [PMID 8096176]
   occurs in: extrinsic component of synaptic vesicle membrane [PMID 39242788]
   part of: histamine biosynthetic process [PMID 39242788]
2. beta-alanyl amine synthase activity, enabled by e [PMID 12900414]
   histaminium => carcininium [PMID 12900414]
   occurs in: cytosol [GO_REF:0000111]
   part of: histamine metabolic process [PMID 12486147]
3. beta-alanyl-histamine hydrolase activity, enabled by t [PMID 16299587]
   carcininium => histaminium [PMID 16299587]
   occurs in: cytosol [PMID 17154266]
   part of: histamine biosynthetic process [PMID 16299587]